Data on one enzyme class from the literature (BRENDA) (part 24 of 31)

Cloning (continued):
- Jak2, DNA and amino acid sequence determination and analysis, oc-expression of wild-type Jak2 with increasing amounts of mutant W1038G/E1024A or mutant W1038G/E1024R, the latter is more potent in reducing wild-type enzyme actiivty in a dominant-negative way, overview; Mus musculus [Frenzel 2006]
- localized to chromosome 5q31-32; Homo sapiens [Gibson 1993]
- lskT gene is rearranged and overexpressed in the murine T cell lymphoma LSTRA; Mus musculus [Marth 1985]
- lyn gene is located on human chromosome 8 q13-qter; Homo sapiens [Yamanashi 1987]
- mapping to chromosome 19p13.2; Homo sapiens [Firmbach-Kraft 1990]
- maps to the distal end of chromosome 2; Mus musculus [Kohmura 1994]
- MATK gene is located on chromosome 19; Homo sapiens [Avraham 1995a]
- overexpression in Schizosaccharomyces pombe generates very elongated cells as a result of inhibition of the G2-M transition in the cell cycle; Homo sapiens [Igarashi 1991]
- overexpression of Csk in HeLa cells, overexpression of FLAG-tagged CHK in COS-1 cells; Homo sapiens [Mikkola 2003]
- overexpression of Myc-tagged wild-type non-receptor tyrosine kinase Pyk2 and mutant enzyme forms in 293T cells, wild-type enzyme expression leads to increased activation of Stat5B, cotransfection with wild-type FGFR1-4, FGFR3 mutant K650E, a myristoylated FGFR, and truncated FGFR3 in 293T cells; Homo sapiens [Meyer 2004]
- overexpression of Syk kinase in MDA-MB-231 cells suppresses cell motility and inhibits the activation of phosphatidylinositol 3'-kinase, antisense expression of Syk kinase in MCF-7 cells or expression of wild-type Syk kinase in MDA-MB-231 cells increases cell motility and activity of phosphatidylinositol 3'-kinase; Homo sapiens [Mahabeleshwar 2003b]
- phylogenetic tree of kinases derived from the kinase core sequence, overview, expression as GST-fusion protein under control of the galactose-inducible GAL1 promotor in Escherichia coli, determination of 5'-end sequences; Saccharomyces cerevisiae [Zhu 2000]
- primary structure of normal abl protein is determined by sequencing the coding region of its cDNA; Homo sapiens [Shtivelman 1986]
- proto-oncogene c-fes, overexpression of wild-type and C-terminally FLAG-tagged mutant enzymes in Saccharomyces cerevisiae strain YPH 499; Homo sapiens [Takashima 2003]
- recombinant, replication-deficient adenoviral constructs encoding wild-type human Bmx and HA-tagged Bmx are prepared; Homo sapiens [Palmer 2008]
- retroviral expression in 293T cells prior to infection of RAW cells for stable Syk expression; Mus musculus [Gevrey 2005]
- SYK locus is mapped to chromosome 9 at band q22; Homo sapiens [Law 1994]
- Tec gene consists of 18 exons and spans more than 86 kb; Mus musculus [Merkel 1999]
- tec gene is mapped to chromosome 4p12; Homo sapiens [Sato 1994]
- Tec gene is tightly linked to the c-Kit gene on chromosome 5; Mus musculus [Mano 1993]
- testis-specific c-abl mRNAs arise as a result of 3' truncation. The v-abl gene has arisen from its cellular homologue as a result of an extensive deletional/mutational process; Mus musculus [Oppi 1987]
- the Btk PH domain is expressed in Spodoptera frugiperda Sf9 insect cells using the baculovirus expression system; Homo sapiens [Murayama 2008]
- the Etk C-terminal kinase domain, 451-726, and Y574A, R614A mutants are cloned into pET vectors for expression in Escherichia coli BL21DE3 cells; Escherichia coli [Lee 2008a]
- the gene is located in chromosome Xp22.2; Homo sapiens [Tamagnone 1994]
- the kinase domain of tyrosine kinase c-Src is cloned and expressed using the Bac-to-Bac baculovirus expression system; Homo sapiens [Lin 2008a]
- the kinase-inactive Pyk2 mutant is cloned using an AAV vector; Homo sapiens [Anand 2008]
- the murine Lyn kinase domain, amino acids 239-512, is subcloned into the baculovirus expression vector pFastBacHTA generating a His6-tagged fusion resulting in a 5 amino acid N-terminal extension to the Lyn kinase domain after tobacco etch virus cleavage; Mus musculus [Williams 2009]
- the mutant V617F is expressed in Ba/F3 cells; Homo sapiens [Wang 2009]
- the retroviral vector pMX-Tec-IRES-GFP is constructed; Mus musculus [Shinohara 2008]
- the retroviral vectors pMX-Btk-IRES-GFP, pMX-Btk(R28C)-IRES-GFP and pMX-Btk(R525Q)-IRES-GFP are constructed; Mus musculus [Shinohara 2008]
- the V617F mutant is expressed in Ba/F3 cells; Homo sapiens [Lipka 2008]
- transfected into Chinese hamster ovary cells; Rattus norvegicus [Vonakis 1997]
- transient co-expression of Btk and Toll-like receptors TLR-8 and TLR-9 in HEK-293 cells, interaction study, overview; Homo sapiens [Doyle 2007]
- transient overexpression of the GFP-tagged wild-type Chk and the N-terminal domain, as well as of the inactivated enzyme mutant, in HeLa cells and COS-1 cells, overexpression of the enzyme leads to increased tyrosine phosphorylation of protein especially from the nuclear matrix, expression and subcellular localization analysis, overview; Homo sapiens [Nakayama 2006]
- two isoforms of murine hck, generated by utilization of alternative translational initiation codons; Mus musculus [Lock 1991]
- two species of type II activin receptor, ActROO and ActRIIB; Rattus norvegicus [Feng 1993]
- TXK is mapped to chromosome position 4p12; Homo sapiens [Haire 1994, Ohta 1996]
- unique domain of the yrk protein expressed in bacteria; Gallus gallus [Sudol 1993]
- ZAP-70 DNA sequence determination and analysis, stable expression of Syk or ZAP-70 in enzyme-deficient Jurkat-cell-derived P116 cells, transient expression in COS or T293 cells; Homo sapiens [Brdicka 2005]

Purification:
- affinity purified on nickel-nitriloacetic acid agarose and by ion-exchange chromatography using a Mono S column, through chitin affinitive binding and by SP Sepharose cation exchange; Homo sapiens [Xiong 2008]
- by nickel nitrilotriacetate agarose affinity chromatography and gel filtration; Escherichia coli [Lee 2008a]
- catalytic domain Src including the C-terminal tail Src-CD, expressed in Schizosaccharomyces pombe; Gallus gallus [Weijland 1996]
- crystal structure of chicken Src which is phosphorylated at Tyr527; Gallus gallus [Williams 1997]
- directed evolution of a highly specific FN3 monobody to the SH3 domain of human Lyn tyrosine kinase. The 2H7 monobody is able to pull down endogenous Lyn from a lysate of Burkitt's lymphoma cells, thereby demonstrating its utility as an affinity reagent for detecting Lyn in a complex biological mixture; Homo sapiens [Huang 2016]
- HisTrap column chromatography; Homo sapiens [Wu 2015]
- Ni-NTA column chromatography; Monosiga brevicollis [Aleem 2015]
- nuclei of THP-1 cells are purified; Homo sapiens [Ikeda 2008]
- partial purification of recombinant Csk and FLAG-tagged CHK by specific immunoprecipitation; Homo sapiens [Mikkola 2003]
- protein extracts from cells, transfected with plasmids containing the HCN4 gene, are prepared; Mus musculus, Homo sapiens [Li 2008]
- purified on a Ni-NTA column; Homo sapiens [Lin 2008a]
- recombinant c-Yes GST-fusion U and SH3 domains from Escherichia coli strain DH5alpha by glutathione affinity chromatography; Danio rerio [Tsai 2005]
- recombinant enzyme; Arabidopsis thaliana [Hirayama 1992]
- recombinant GST-fusion JAK2 kinase domain from Sf9 insect cells, glutathione affinity chromatography, afterwards the JAK2 protein is treated with inhibitor CMP6 and the GST-tag is cleaved off by thrombin, followed by gel filtration; Homo sapiens [Lucet 2006]
- recombinant GST-fusion-SH3 domains of Tec tyrosine kinase family members from Escherichia coli strain XL-1 Blue, recombinant His-tagged Btk SH3 domain from Sf9 cells, affinity chromatography; Homo sapiens [Nore 2003]
- recombinant His- and FLAG-tagged catalytic domain of Fes from Escherichia coli strain M15 by nickel affinity chromatography and diaflitration; Homo sapiens [Gnemmi 2007]
- recombinant His-tagged Src kinase from Sf9 insect cells by nickel affinity chromatography; Homo sapiens [Puder 2005]
- recombinant inactive Src mutants from Escherichia coli strain BL21(DE3) by affinity chromatography, Src mutants with kinase activity above a certain threshold cannot be purified from a bacterial expression system, while a variety of mutants with a kinase activity below this threshold can be expressed and purified, overview; Homo sapiens [Kemble 2006]
- recombinant Lyn mutant K274M from Spodoptera frugiperda Sf9 cells by anion exchange and hydroxyapatite chromatography; Homo sapiens [Chong 2006]
- recombinant Strep-tagged GST-fusion Chk from Escherichia coli strain DH5alpha 6fold by glutathione and streptavidin affinity chromatography; Homo sapiens [Ayrapetov 2003]
- recombinant wild-type and mutant GST-fusion Csk proteins by glutathione affinity chromatography; Homo sapiens [Lin 2005a]
- recombinant wild-type and mutant His-tagged Csk from Escherichia coli strain BL21(DE3) by nickel affinity chromatography; Homo sapiens [Lin 2003]
- recombinant wild-type and N114A mutant SH3 domain from Escherichia coli strain BL21 (DE3) by ammonium sulfate fractionation and gel filtration; Abelson leukaemia virus [Camara-Artigas 2007]
- using a HiTrap SP, a Mono S, and a HiLoad Superdex75 column; Homo sapiens [Murayama 2008]
- using a Ni-NTA Superflow and a Source 15Q column; Homo sapiens [Li 2009]
- using nickel-chelating resin, a HiTrap Q column and gel filtration; Mus musculus [Williams 2009]

Application:
- analysis (SH2 domain-based tyrosine kinase assay using biotin ligase modified with a terbium(III) complex. An SH2 domain from lymphocyte-specific tyrosine kinase is genetically fused to a truncated biotin carboxyl carrier protein, and the resulting fusion protein is labeled through biotinylation with biotin protein ligase carrying multiple copies of a luminescent Tb3+ complex. The labeled SH2 fusion proteins are employed to detect a phosphorylated peptide immobilized on the surface of the microtiter plate, where the phosphorylated peptide is produced by phosphorylation to the substrate peptide by Src tyrosine kinase. The assay allows for a reliable determination of the activity of Src kinase lower than 10 ng/mL); Sulfurisphaera tokodaii [Sueda 2013]
- analysis (development of a protein chip consisting of a silicone elastomer microwell array with recombinant enzyme covalently attached to the wells via a 3-glycidoxypropyltrimethoxysilane crosslinker for large scale activity assay, overview); Saccharomyces cerevisiae [Zhu 2000]
- analysis (peptide photoaffinity probe GAPEVIYA-4-azidophenylalanyl-PGAKKKGK(biotin) based on consensus substrate GAPEVIYATPGAKKK. Incubation of purified recombinant isoform Abl results in covalent incorporation of biotin. The label crosslinks to Abl specifically through binding to the active site cleft into the kinase. Abl activity is enhanced by phosphorylation at multiple sites, the extent of labeling increases with increasing catalytic activity); Homo sapiens [Deng 2012]
- analysis (the fluorescence properties of bosutinib and related compounds allow inhibitor binding to be measured quantitatively, and the infrared absorption of the nitrile group reveals a different electrostatic environment in the conserved ATP-binding sites of Abl and Src kinases); Homo sapiens [Levinson 2012]
- drug development (JAK2 is a target for drug development, specific inhibitors are of tremendous clinical relevance); Homo sapiens [Lucet 2006]
- drug development (PTKS are key targets for anticancer drug discovery); Homo sapiens [Lin 2005b]
- drug development (non-receptor PTKs are targets for design by computational chemistry of therapeutic agents based on plant-derived inhibitors from ethnopharmaceutical knowledge, high-throughput screening, tyrosine kinase inhibitors can target the ATP or the substrate binding sites, respectively, strategies, detailed overview); Homo sapiens [Hollosy 2004]
- drug development (tyrosine kinase Src is a key enzyme in mammalian signal transduction and an important target for anticancer drug discovery); Homo sapiens [Kemble 2006]
- drug development the enzyme is a target for development and evaluation of tyrosine kinase inhibitors; Homo sapiens [Cortes 2007]
- medicine (Abl1 and Abl2 have a role in axonogenesis and cancer); Homo sapiens [Shimizu 2008]
- medicine (Btk is a potential therapeutic target for bone diseases); Mus musculus [Shinohara 2008]
- medicine (Btk plays a critical role in osteoclast multinucleation by modulating the activity of the nuclear factor of activated T cells c1, NFATc1); Mus musculus [Lee 2008c]
- medicine (Lyn is a key kinase in the molecular machineries mediating the P2X4R upregulation in microglia, and thereby, in neuropathic pain); Mus musculus, Rattus norvegicus [Tsuda 2008]
- medicine (Lyn kinase inhibitors are becoming an increasingly important class of chemotherapeutic agents); Mus musculus [Williams 2009]
- medicine (PTK6 may serve as a future target for the development of novel treatments in breast cancer); Homo sapiens [Aubele 2008]
- medicine (Pyk2 may represent a novel target for the development of innovative therapeutic strategies against inflammatory conditions); Homo sapiens [Anand 2008]
- medicine (SYK is a good target for therapeutic intervention in allergic diseases such as asthma, roles in the development of cancer are reported); Homo sapiens [Farmer 2008]
- medicine (Src-family protein tyrosine kinases are involved in the regulation of the long-term depression, LTD, induction); Rattus norvegicus [Tsuruno 2008]
- medicine (Syk may be a potential target for the development of potent anti-inflammatory drugs); Mus musculus [Lee 2009a]
- medicine (Tec kinase is a potential therapeutic target for bone diseases); Mus musculus [Shinohara 2008]
- medicine (X-linked agammaglobulinaemia is a primary immune deficiency characterized by lack of circulating mature B cells, hypogammaglobulinaemia and recurrent infections because of a mutations in the Btk gene); Homo sapiens [Perez de Diego 2008]
- medicine (aberrant Src kinase activity is associated with the invasive phenotype in both early and advanced solid tumors); Homo sapiens [Wang 2008]
- medicine (due to their involvement in various forms of cancer, PTK have become prominent targets for therapeutic intervention); Homo sapiens [Yu 2008]
- medicine (high levels of protein tyrosine kinase focal adhesion kinase and Src combined are predictive for recurrence of colorectal cancer); Homo sapiens [de Heer 2008]
- medicine (in HT29 colon carcinoma cells, silencing of tyrosine kinase c-Yes, but not of kinase c-Src, selectively leads to an increase of cell clustering associated with a localisation of beta-catenin at cell membranes and a reduction of expression of beta-catenin target genes. c-Yes silencing induces an increase in apoptosis, inhibition of growth in soft-agar and in mouse xenografts, inhibition of cell migration and loss of the capacity to generate liver metastases in mice. Reintroduction of c-Yes, but not c -Src, restores transforming properties of c-Yes depleted cells. c-Yes kinase activity is required for its role in beta-catenin localisation and growth in soft agar, whereas kinase activity is dispensable for its role in cell migration. c-Yes regulates specific oncogenic signalling pathways important for colon cancer progression that are not shared with c-Src); Homo sapiens [Sancier 2011]
- medicine (in isoform Btk-deficient patients with X-linked agammaglobulinemia, reduced toll-like receptor TLR3-triggered activation of human natural killer cells is observed, as evidenced by the reduced IFN-gamma, CD69, and CD107a expression and cytotoxic activity); Homo sapiens [Bao 2012]
- medicine (isoform c-Abl kinase activity is required for regulation of the estrogen receptor alpha function, and a Y52F/Y219F mutant estrogen receptor, unable to be phosphorylated by c-Abl, leads to reduced breast cancer cell growth and invasion); Homo sapiens [He 2010]
- medicine (lymphocyte-specific protein tyrosine kinase LCK is involved in the fractionated radiation-induced expansion of the glioma-initiating cell population and acquisition of resistance to anticancer treatments. Fractionated radiation causes a selective increase in the activity of LCK. The activities of other Src family kinases Src, Fyn, and Lyn are not significantly increased. Knockdown of LCK expression with siRNA effectively block fractionated radiation-induced expansion of the CD133+ cell population. siRNA targeting of LCK also suppresses fractionated radiation-induced expression of the glioma stem cell marker proteins CD133, Nestin, and Musashi. Expression of the proteins Notch2 and Sox2 in glioma cells treated with fractionated radiation is also downregulated by LCK inhibition. siRNA-mediated knockdown of LCK effectively restores the sensitivity of glioma cells to cisplatin and etoposide); Homo sapiens [Kim 2010]
- medicine (mutations in the gene encoding for Bruton's tyrosine kinase are responsible for most of the agammaglobulinemia); Homo sapiens [Lopez-Herrera 2007]

Enzyme: EC 2.7.10.2: non-specific protein-tyrosine kinase.

References:
[Shtivelman 1986] Shtivelman, E.; Lifshitz, B.; Gale, R.P.; Roe, B.A.; Canaani, E. Alternative splicing of RNAs transcribed from the human abl gene and from the bcr-abl fused gene (1986), Cell, 47, 277-284.
[Oppi 1987] Oppi, C.; Shore, S.K.; Reddy, E.P. Nucleotide sequence of testis-derived c-abl cDNAs: implications for testis-specific transcription and abl oncogene activation (1987), Proc. Natl. Acad. Sci. USA, 84, 8200-8204.
[Weijland 1996] Weijland, A.; Neubauer, G.; Courtneidge, S.A.; Mann, M.; Wierenga, R.K.; Superti-Furga, G. The purification and characterization of the catalytic domain of Src expressed in Schizosaccharomyces pombe. Comparison of unphosphorylated and tyrosine phosphorylated species (1996), Eur. J. Biochem., 240, 756-764.
[Williams 1997] Williams, J.C.; Weijland, A.; Gonfloni, S.; Thompson, A.; Courtneidge, S.A.; Superti-Furga, G.; Wierenga, R.K. The 2.35 A crystal structure of the inactivated form of chicken Src: a dynamic molecule with multiple regulatory interactions (1997), J. Mol. Biol., 274, 757-775.
[Marth 1985] Marth, J.D.; Peet, R.; Krebs, E.G.; Perlmutter, R.M. A lymphocyte-specific protein-tyrosine kinase gene is rearranged and overexpressed in the murine T cell lymphoma LSTRA (1985), Cell, 43, 393-404.
[Yamanashi 1987] Yamanashi, Y.; Fukushige, S.; Semba, K.; Sukegawa, J.; Miyajima, N.; Matsubara, K.; Yamamoto, T.; Toyoshima, K. The yes-related cellular gene lyn encodes a possible tyrosine kinase similar to p56lck (1987), Mol. Cell. Biol., 7, 237-243.
[Lock 1991] Lock, P.; Ralph, S.; Stanley, E.; Boulet, I.; Ramsay, R.; Dunn, A.R. Two isoforms of murine hck, generated by utilization of alternative translational initiation codons, exhibit different patterns of subcellular localization (1991), Mol. Cell. Biol., 11, 4363-4370.
[Mano 1993] Mano, H.; Mano, K.; Tang, B.; Koehler, M.; Yi, T.; Gilbert, D.J.; Jenkins, N.A.; Copeland, N.G.; Ihle, J.N. Expression of a novel form of Tec kinase in hematopoietic cells and mapping of the gene to chromosome 5 near Kit (1993), Oncogene, 8, 417-424.
[Merkel 1999] Merkel, A.L.; Atmosukarto, II; Stevens, K.; Rathjen, P.D.; Booker, G.W. Splice variants of the mouse Tec gene are differentially expressed in vivo (1999), Cytogenet. Cell Genet., 84, 132-139.
[Firmbach-Kraft 1990] Firmbach-Kraft, I.; Byers, M.; Shows, T.; Dalla-Favera, R.; Krolewski, J.J. Tyk2, prototype of a novel class of non-receptor tyrosine kinase genes (1990), Oncogene, 5, 1329-1336.
[Avraham 1995a] Avraham, S.; Jiang, S.; Ota, S.; Fu, Y.; Deng, B.; Dowler, L.L.; White, R.A.; Avraham, H. Structural and functional studies of the intracellular tyrosine kinase MATK gene and its translated product (1995), J. Biol. Chem., 270, 1833-1842.
[Sato 1994] Sato, K.; Mano, H.; Ariyama, T.; Inazawa, J.; Yazaki, Y.; Hirai, H. Molecular cloning and analysis of the human Tec protein-tyrosine kinase (1994), Leukemia, 8, 1663-1672.
[Haire 1994] Haire, R.N.; Ohta, Y.; Lewis, J.E.; Fu, S.M.; Kroisel, P.; Litman, G.W. TXK, a novel human tyrosine kinase expressed in T cells shares sequence identity with Tec family kinases and maps to 4p12 (1994), Hum. Mol. Genet., 3, 897-901.
[Ohta 1996] Ohta, Y.; Haire, R.N.; Amemiya, C.T.; Litman, R.T.; Trager, T.; Riess, O.; Litman, G.W. Human Txk: genomic organization, structure and contiguous physical linkage with the Tec gene (1996), Oncogene, 12, 937-942.
[Law 1994] Law, C.L.; Sidorenko, S.P.; Chandran, K.A.; Draves, K.E.; Chan, A.C.; Weiss, A.; Edelhoff, S.; Disteche, C.M.; Clark, E.A. Molecular cloning of human Syk. A B cell protein-tyrosine kinase associated with the surface immunoglobulin M-B cell receptor complex (1994), J. Biol. Chem., 269, 12310-12319.
[Tamagnone 1994] Tamagnone, L.; Lahtinen, I.; Mustonen, T.; Virtaneva, K.; Francis, F.; Muscatelli, F.; Alitalo, R.; Smith, C.I.; Larsson, C.; Alitalo, K. BMX, a novel nonreceptor tyrosine kinase gene of the BTK/ITK/TEC/TXK family located in chromosome Xp22.2 (1994), Oncogene, 9, 3683-3688.
[Sudol 1993] Sudol, M.; Greulich, H.; Newman, L.; Sarkar, A.; Sukegawa, J.; Yamamoto, T. A novel Yes-related kinase, Yrk, is expressed at elevated levels in neural and hematopoietic tissues (1993), Oncogene, 8, 823-831.
[Vonakis 1997] Vonakis, B.M.; Chen, H.; Haleem-Smith, H.; Metzger, H. The unique domain as the site on Lyn kinase for its constitutive association with the high affinity receptor for IgE (1997), J. Biol. Chem., 272, 24072-24080.
[Gibson 1993] Gibson, S.; Leung, B.; Squire, J.A.; Hill, M.; Arima, N.; Goss, P.; Hogg, D.; Mills, G.B. Identification, cloning, and characterization of a novel human T-cell-specific tyrosine kinase located at the hematopoietin complex on chromosome 5q (1993), Blood, 82, 1561-1572.
[Kohmura 1994] Kohmura, N.; Yagi, T.; Tomooka, Y.; Oyanagi, M.; Kominami, R.; Takeda, N.; Chiba, J.; Ikawa, Y.; Aizawa, S. A novel nonreceptor tyrosine kinase, Srm: cloning and targeted disruption (1994), Mol. Cell. Biol., 14, 6915-6925.
[Feng 1993] Feng, Z.M.; Madigan, M.B.; Chen, C.L. Expression of type II activin receptor genes in the male and female reproductive tissues of the rat (1993), Endocrinology, 132, 2593-2600.
[Hirayama 1992] Hirayama, T.; Oka, A. Novel protein kinase of Arabidopsis thaliana (APK1) that phosphorylates tyrosine, serine and threonine (1992), Plant Mol. Biol., 20, 653-662.
[Igarashi 1991] Igarashi, M.; Nagata, A.; Jinno, S.; Suto, K.; Okayama, H. Wee1(+)-like gene in human cells (1991), Nature, 353, 80-83.
[Takashima 2003] Takashima, Y.; Delfino, F.J.; Engen, J.R.; Superti-Furga, G.; Smithgall, T.E. Regulation of c-Fes tyrosine kinase activity by coiled-coil and SH2 domains: analysis with Saccharomyces cerevisiae (2003), Biochemistry, 42, 3567-3574.
[Lin 2005a] Lin, X.; Ayrapetov, M.K.; Lee, S.; Parang, K.; Sun, G. Probing the communication between the regulatory and catalytic domains of a protein tyrosine kinase, Csk (2005), Biochemistry, 44, 1561-1567.
[Nore 2003] Nore, B.F.; Mattsson, P.T.; Antonsson, P.; Backesjo, C.M.; Westlund, A.; Lennartsson, J.; Hansson, H.; Low, P.; Ronnstrand, L.; Smith, C.I. Identification of phosphorylation sites within the SH3 domains of Tec family tyrosine kinases (2003), Biochim. Biophys. Acta, 1645, 123-132.
[Lucet 2006] Lucet, I.S.; Fantino, E.; Styles, M.; Bamert, R.; Patel, O.; Broughton, S.E.; Walter, M.; Burns, C.J.; Treutlein, H.; Wilks, A.F.; Rossjohn, J. The structural basis of Janus kinase 2 inhibition by a potent and specific pan-Janus kinase inhibitor (2006), Blood, 107, 176-183.
[Lin 2005b] Lin, X.; Ayrapetov, M.K.; Sun, G. Characterization of the interactions between the active site of a protein tyrosine kinase and a divalent metal activator (2005), BMC Biochem., 6, 25.
[Hollosy 2004] Hollosy, F.; Keri, G. Plant-derived protein tyrosine kinase inhibitors as anticancer agents (2004), Curr. Med. Chem. Anticancer Agents, 4, 173-197.
[Tsai 2005] Tsai, W.B.; Zhang, X.; Sharma, D.; Wu, W.; Kinsey, W.H. Role of Yes kinase during early zebrafish development (2005), Dev. Biol., 277, 129-141.
[Mikkola 2003] Mikkola, E.T.; Bergman, M. Conserved hydrophobicity in the SH2-kinase linker is required for catalytic activity of Csk and CHK (2003), FEBS Lett., 544, 11-14.
[Lin 2003] Lin, X.; Lee, S.; Sun, G. Functions of the activation loop in Csk protein-tyrosine kinase (2003), J. Biol. Chem., 278, 24072-24077.
[Mahabeleshwar 2003b] Mahabeleshwar, G.H.; Kundu, G.C. Syk, a protein-tyrosine kinase, suppresses the cell motility and nuclear factor kappa B-mediated secretion of urokinase type plasminogen activator by inhibiting the phosphatidylinositol 3'-kinase activity in breast cancer cells (2003), J. Biol. Chem., 278, 6209-6221.
[Meyer 2004] Meyer, A.N.; Gastwirt, R.F.; Schlaepfer, D.D.; Donoghue, D.J. The cytoplasmic tyrosine kinase Pyk2 as a novel effector of fibroblast growth factor receptor 3 activation (2004), J. Biol. Chem., 279, 28450-28457.
[Gevrey 2005] Gevrey, J.C.; Isaac, B.M.; Cox, D. Syk is required for monocyte/macrophage chemotaxis to CX3CL1 (Fractalkine) (2005), J. Immunol., 175, 3737-3745.
[Puder 2005] Puder, C.; Wagner, K.; Vettermann, R.; Hauptmann, R.; Potterat, O. Terphenylquinone inhibitors of the Src protein tyrosine kinase from Stilbella sp (2005), J. Nat. Prod., 68, 323-326.
[Brdicka 2005] Brdicka, T.; Kadlecek, T.A.; Roose, J.P.; Pastuszak, A.W.; Weiss, A. Intramolecular regulatory switch in ZAP-70: analogy with receptor tyrosine kinases (2005), Mol. Cell. Biol., 25, 4924-4933.
[Zhu 2000] Zhu, H.; Klemic, J.F.; Chang, S.; Bertone, P.; Casamayor, A.; Klemic, K.G.; Smith, D.; Gerstein, M.; Reed, M.A.; Snyder, M. Analysis of yeast protein kinases using protein chips (2000), Nat. Genet., 26, 283-289.
[Ayrapetov 2003] Ayrapetov, M.K.; Lee, S.; Sun, G. Expression, purification, and biochemical characterization of Chk, a soluble protein tyrosine kinase (2003), Protein Expr. Purif., 29, 148-155.
[Camara-Artigas 2007] Camara-Artigas, A.; Palencia, A.; Martinez, J.C.; Luque, I.; Gavira, J.A.; Garcia-Ruiz, J.M. Crystallization by capillary counter-diffusion and structure determination of the N114A mutant of the SH3 domain of Abl tyrosine kinase complexed with a high-affinity peptide ligand (2007), Acta Crystallogr. Sect. D, 63, 646-652.
[Gnemmi 2007] Gnemmi, I.; Scotti, C.; Cappelletti, D.; Canonico, P.L.; Condorelli, F.; Rosano, C. Expression, purification and preliminary crystallographic studies on the catalytic region of the nonreceptor tyrosine kinase Fes (2007), Acta Crystallogr. Sect. F, 63, 18-20.
[Kemble 2006] Kemble, D.J.; Wang, Y.H.; Sun, G. Bacterial expression and characterization of catalytic loop mutants of SRC protein tyrosine kinase (2006), Biochemistry, 45, 14749-14754.
[Cortes 2007] Cortes, J.; Jabbour, E.; Kantarjian, H.; Yin, C.C.; Shan, J.; Obrien, S.; Garcia-Manero, G.; Giles, F.; Breeden, M.; Reeves, N.; Wierda, W.G.; Jones, D. Dynamics of BCR-ABL kinase domain mutations in chronic myeloid leukemia after sequential treatment with multiple tyrosine kinase inhibitors (2007), Blood, 110, 4005-4011.
[Nakayama 2006] Nakayama, Y.; Kawana, A.; Igarashi, A.; Yamaguchi, N. Involvement of the N-terminal unique domain of Chk tyrosine kinase in Chk-induced tyrosine phosphorylation in the nucleus (2006), Exp. Cell Res., 312, 2252-2263.
[Frenzel 2006] Frenzel, K.; Wallace, T.A.; McDoom, I.; Xiao, H.D.; Capecchi, M.R.; Bernstein, K.E.; Sayeski, P.P. A functional Jak2 tyrosine kinase domain is essential for mouse development (2006), Exp. Cell Res., 312, 2735-2744.
[Chong 2006] Chong, Y.P.; Chan, A.S.; Chan, K.C.; Williamson, N.A.; Lerner, E.C.; Smithgall, T.E.; Bjorge, J.D.; Fujita, D.J.; Purcell, A.W.; Scholz, G.; Mulhern, T.D.; Cheng, H.C. C-terminal Src kinase-homologous kinase (CHK), a unique inhibitor inactivating multiple active conformations of Src family tyrosine kinases (2006), J. Biol. Chem., 281, 32988-32999.
[Doyle 2007] Doyle, S.L.; Jefferies, C.A.; Feighery, C.; Oneill, L.A. Signaling by Toll-like receptors -8 and -9 requires Brutons tyrosine kinase (2007), J. Biol. Chem., 282, 36953-36960.
[Lopez-Herrera 2007] Lopez-Herrera, G.; Berron-Ruiz, L.; Mogica-Martinez, D.; Espinosa-Rosales, F.; Santos-Argumedo, L. Characterization of Brutons tyrosine kinase mutations in Mexican patients with X-linked agammaglobulinemia (2007), Mol. Immunol., 45, 1094-1098.
[Yu 2008] Yu, J.H.; Wang, H.J.; Li, X.R.; Tashiro, S.; Onodera, S.; Ikejima, T. Protein tyrosine kinase, JNK, and ERK involvement in pseudolaric acid B-induced apoptosis of human breast cancer MCF-7 cells (2008), Acta Pharmacol. Sin., 29, 1069-1076.
[Li 2008] Li, C.H.; Zhang, Q.; Teng, B.; Mustafa, S.J.; Huang, J.Y.; Yu, H.G. Src tyrosine kinase alters gating of hyperpolarization-activated HCN4 pacemaker channel through Tyr531 (2008), Am. J. Physiol. Cell Physiol., 294, C355-C362.
[Li 2009] Li, M.; Luraghi, P.; Amour, A.; Qian, X.D.; Carter, P.S.; Clark, C.J.; Deakin, A.; Denyer, J.; Hobbs, C.I.; Surby, M.; Patel, V.K.; Schaefer, E.M. Kinetic assay for characterization of spleen tyrosine kinase activity and inhibition with recombinant kinase and crude cell lysates (2009), Anal. Biochem., 384, 56-67.
[Murayama 2008] Murayama, K.; Kato-Murayama, M.; Mishima, C.; Akasaka, R.; Shirouzu, M.; Fukui, Y.; Yokoyama, S. Crystal structure of the Brutons tyrosine kinase PH domain with phosphatidylinositol (2008), Biochem. Biophys. Res. Commun., 377, 23-28.
[Xiong 2008] Xiong, X.; Cui, P.; Hossain, S.; Xu, R.; Warner, B.; Guo, X.; An, X.; Debnath, A.K.; Cowburn, D.; Kotula, L. Allosteric inhibition of the nonMyristoylated c-Abl tyrosine kinase by phosphopeptides derived from Abi1/Hssh3bp1 (2008), Biochim. Biophys. Acta, 1783, 737-747.
[Wang 2008] Wang, Y.; Shakespeare, W.C.; Huang, W.S.; Sundaramoorthi, R.; Lentini, S.; Das, S.; Liu, S.; Banda, G.; Wen, D.; Zhu, X.; Xu, Q.; Keats, J.; Wang, F.; Wardwell, S.; Ning, Y.; Snodgrass, J.T.; Broudy, M.I.; Russian, K.; Dalgarno, D.; Clackson, T.; Sawyer, T.K. Novel N9-arenethenyl purines as potent dual Src/Abl tyrosine kinase inhibitors (2008), Bioorg. Med. Chem. Lett., 18, 4907-4912.
[Farmer 2008] Farmer, L.J.; Bemis, G.; Britt, S.D.; Cochran, J.; Connors, M.; Harrington, E.M.; Hoock, T.; Markland, W.; Nanthakumar, S.; Taslimi, P.; Haar, E.T.; Wang, J.; Zhaveri, D.; Salituro, F.G. Discovery and SAR of novel 4-thiazolyl-2-phenylaminopyrimidines as potent inhibitors of spleen tyrosine kinase (SYK) (2008), Bioorg. Med. Chem. Lett., 18, 6231-6235.
[Palmer 2008] Palmer, C.D.; Mutch, B.E.; Workman, S.; McDaid, J.P.; Horwood, N.J.; Foxwell, B.M. Bmx tyrosine kinase regulates TLR4-induced IL-6 production in human macrophages independently of p38 MAPK and NFkappaB activity (2008), Blood, 111, 1781-1788.
[Aubele 2008] Aubele, M.; Walch, A.K.; Ludyga, N.; Braselmann, H.; Atkinson, M.J.; Luber, B.; Auer, G.; Tapio, S.; Cooke, T.; Bartlett, J.M. Prognostic value of protein tyrosine kinase 6 (PTK6) for long-term survival of breast cancer patients (2008), Br. J. Cancer, 99, 1089-1095.
[Shinohara 2008] Shinohara, M.; Koga, T.; Okamoto, K.; Sakaguchi, S.; Arai, K.; Yasuda, H.; Takai, T.; Kodama, T.; Morio, T.; Geha, R.S.; Kitamura, D.; Kurosaki, T.; Ellmeier, W.; Takayanagi, H. Tyrosine kinases Btk and Tec regulate osteoclast differentiation by linking RANK and ITAM signals (2008), Cell, 132, 794-806.
[Perez de Diego 2008] Perez de Diego, R.; Lopez-Granados, E.; Rivera, J.; Ferreira, A.; Fontan, G.; Bravo, J.; Garcia Rodriguez, M.C.; Bolland, S. Naturally occurring Brutons tyrosine kinase mutations have no dominant negative effect in an X-linked agammaglobulinaemia cellular model (2008), Clin. Exp. Immunol., 152, 33-38.
[Lee 2008a] Lee, D.C.; Zheng, J.; She, Y.M.; Jia, Z. Structure of Escherichia coli tyrosine kinase Etk reveals a novel activation mechanism (2008), EMBO J., 27, 1758-1766.
[Ikeda 2008] Ikeda, K.; Nakayama, Y.; Togashi, Y.; Obata, Y.; Kuga, T.; Kasahara, K.; Fukumoto, Y.; Yamaguchi, N. Nuclear localization of Lyn tyrosine kinase mediated by inhibition of its kinase activity (2008), Exp. Cell Res., 314, 3392-3404.
[Tsuda 2008] Tsuda, M.; Tozaki-Saitoh, H.; Masuda, T.; Toyomitsu, E.; Tezuka, T.; Yamamoto, T.; Inoue, K. Lyn tyrosine kinase is required for P2X(4) receptor upregulation and neuropathic pain after peripheral nerve injury (2008), Glia, 56, 50-58.
[Lee 2009a] Lee, Y.G.; Chain, B.M.; Cho, J.Y. Distinct role of spleen tyrosine kinase in the early phosphorylation of inhibitor of kappaBalpha via activation of the phosphoinositide-3-kinase and Akt pathways (2009), Int. J. Biochem. Cell Biol., 41, 811-821.
[Lee 2008c] Lee, S.H.; Kim, T.; Jeong, D.; Kim, N.; Choi, Y. The tec family tyrosine kinase Btk Regulates RANKL-induced osteoclast maturation (2008), J. Biol. Chem., 283, 11526-11534.
[Shimizu 2008] Shimizu, A.; Mammoto, A.; Italiano, J.E.; Pravda, E.; Dudley, A.C.; Ingber, D.E.; Klagsbrun, M. ABL2/ARG tyrosine kinase mediates SEMA3F-induced RhoA inactivation and cytoskeleton collapse in human glioma cells (2008), J. Biol. Chem., 283, 27230-27238.
[Williams 2009] Williams, N.K.; Lucet, I.S.; Klinken, S.P.; Ingley, E.; Rossjohn, J. Crystal structures of the Lyn protein tyrosine kinase domain in its apo- and inhibitor-bound state (2009), J. Biol. Chem., 284, 284-291.
[Anand 2008] Anand, A.R.; Cucchiarini, M.; Terwilliger, E.F.; Ganju, R.K. The tyrosine kinase Pyk2 mediates lipopolysaccharide-induced IL-8 expression in human endothelial cells (2008), J. Immunol., 180, 5636-5644.
[Lin 2008a] Lin, L.G.; Xie, H.; Li, H.L.; Tong, L.J.; Tang, C.P.; Ke, C.Q.; Liu, Q.F.; Lin, L.P.; Geng, M.Y.; Jiang, H.; Zhao, W.M.; Ding, J.; Ye, Y. Naturally occurring homoisoflavonoids function as potent protein tyrosine kinase inhibitors by c-Src-based high-throughput screening (2008), J. Med. Chem., 51, 4419-4429.
[Tsuruno 2008] Tsuruno, S.; Kawaguchi, S.Y.; Hirano, T. Src-family protein tyrosine kinase negatively regulates cerebellar long-term depression (2008), Neurosci. Res., 61, 329-332.
[Wang 2009] Wang, Y.; Fiskus, W.; Chong, D.G.; Buckley, K.M.; Natarajan, K.; Rao, R.; Joshi, A.; Balusu, R.; Koul, S.; Chen, J.; Savoie, A.; Ustun, C.; Jillella, A.P.; Atadja, P.; Levine, R.L.; Bhalla, K.N. Cotreatment with panobinostat and JAK2 inhibitor TG101209 attenuates JAK2V617F levels and signaling and exerts synergistic cytotoxic effects against human myeloproliferative neoplastic cells (2009), Blood, 114, 5024-5033.
[de Heer 2008] de Heer, P.; Koudijs, M.M.; van de Velde, C.J.; Aalbers, R.I.; Tollenaar, R.A.; Putter, H.; Morreau, J.; van de Water, B.; Kuppen, P.J. Combined expression of the non-receptor protein tyrosine kinases FAK and Src in primary colorectal cancer is associated with tumor recurrence and metastasis formation (2008), Eur. J. Surg. Oncol., 34, 1253-1261.
[Lipka 2008] Lipka, D.B.; Hoffmann, L.S.; Heidel, F.; Markova, B.; Blum, M.C.; Breitenbuecher, F.; Kasper, S.; Kindler, T.; Levine, R.L.; Huber, C.; Fischer, T. LS104, a non-ATP-competitive small-molecule inhibitor of JAK2, is potently inducing apoptosis in JAK2V617F-positive cells (2008), Mol. Cancer Ther., 7, 1176-1184.
[Kim 2010] Kim, R.K.; Yoon, C.H.; Hyun, K.H.; Lee, H.; An, S.; Park, M.J.; Kim, M.J.; Lee, S.J. Role of lymphocyte-specific protein tyrosine kinase (LCK) in the expansion of glioma-initiating cells by fractionated radiation (2010), Biochem. Biophys. Res. Commun., 402, 631-636.
[Deng 2012] Deng, Y.; Couch, B.; Koleske, A.; Turk, B. A Peptide photoaffinity probe specific for the active conformation of the Abl tyrosine kinase (2012), ChemBioChem, 13, 2510-2512.
[Bao 2012] Bao, Y.; Zheng, J.; Han, C.; Jin, J.; Han, H.; Liu, Y.; Lau, Y.; Tu, W.; Cao, X. Tyrosine kinase Btk is required for NK cell activation (2012), J. Biol. Chem., 287, 23769-23778.
[He 2010] He, X.; Zheng, Z.; Song, T.; Wei, C.; Ma, H.; Ma, Q.; Zhang, Y.; Xu, Y.; Shi, W.; Ye, Q.; Zhong, H. c-Abl regulates estrogen receptor alpha transcription activity through its stabilization by phosphorylation (2010), Oncogene, 29, 2238-2251.
[Sancier 2011] Sancier, F.; Dumont, A.; Sirvent, A.; Paquay de Plater, L.; Edmonds, T.; David, G.; Jan, M.; de Montrion, C.; Coge, F.; Leonce, S.; Burbridge, M.; Bruno, A.; Boutin, J.A.; Lockhart, B.; Roche, S.; Cruzalegui, F. Specific oncogenic activity of the Src-family tyrosine kinase c-Yes in colon carcinoma cells (2011), PLoS ONE, 6, e17237.
[Levinson 2012] Levinson, N.; Boxer, S. Structural and spectroscopic analysis of the kinase inhibitor bosutinib and an isomer of bosutinib binding to the Abl tyrosine kinase domain (2012), PLoS ONE, 7, e29828.
[Sueda 2013] Sueda, S.; Shinboku, Y.; Kusaba, T. An SH2 domain-based tyrosine kinase assay using biotin ligase modified with a terbium(III) complex (2013), Anal. Sci., 29, 491-497.
[Wu 2015] Wu, Y.; Span, L.M.; Nygren, P.; Zhu, H.; Moore, D.T.; Cheng, H.; Roder, H.; DeGrado, W.F.; Bennett, J.S. The tyrosine kinase c-Src specifically binds to the active integrin alphaIIbbeta3 to initiate outside-in signaling in platelets (2015), J. Biol. Chem., 290, 15825-15834.
[Aleem 2015] Aleem, S.U.; Craddock, B.P.; Miller, W.T. Constitutive activity in an ancestral form of Abl tyrosine kinase (2015), PLoS ONE, 10, e0131062.
[Huang 2016] Huang, R.; Fang, P.; Hao, Z.; Kay, B.K. Directed evolution of a highly specific FN3 monobody to the SH3 domain of human Lyn tyrosine kinase (2016), PLoS ONE, 11, e0145872 .